EC 1.8.2.4: dimethyl sulfide:cytochrome c2 reductase (BRENDA)
Synonyms: DdhA, DdhB, DdhC, dimethyl sulfide dehydrogenase, dimethyl sulphide dehydrogenase, dimethylsulfide: acceptor oxidoreductase, DMS dehydrogenase, DMS DH, DMS:ferricytochrome c2 oxidoreductase, Me2S:acceptor oxidoreductase
MetaCyc pathways: dimethylsulfide to cytochrome c2 electron transfer

Hanlon, S.; Toh, T.; Solomon, P.; Holt, R.; McEwan, A. Dimethylsulfide: acceptor oxidoreductase from Rhodobacter sulfidophilus - The purified enzyme contains b-type haem and a pterin molybdenum cofactor (1996), Eur. J. Biochem., 239, 391-396.
Organisms: Rhodovulum sulfidophilum
Substrates and products: dimethyl sulfoxide + reduced 2,6-dichloroindophenol -> dimethyl sulfide + oxidized 2,6-dichloroindophenol + H2O; dimethyl sulfoxide + reduced methyl viologen + H2O -> dimethyl sulfide + oxidized methyl viologen (2% activity compared to trimethylamine N-oxide); lauryldimethylamine N-oxide + reduced methyl viologen + H2O -> ? (69% activity compared to trimethylamine N-oxide); no activity with chlorate and bromate; trimethylamine N-oxide + reduced methyl viologen + H2O -> ? (100% activity)
Cofactors: heme (the cytochrome contains a b-type heme and a content of 0.65 mol protoheme per mol enzyme is determined); iron-sulfur centre; molybdopterin
Metals and ions: Fe (the enzyme contains 3.5 mol Fe per mol enzyme); Molybdenum (the enzyme contains 0.5 mol molybdenum per mol enzyme)
Specific activity: 18.2 µmol/min/mg (crude extract, using reduced 2,6-dichloroindophenol as cosubstrate, in 50 mM Tris/HCI pH 8.0, temperature not specified in the publication); 20.2 µmol/min/mg (after purification, using reduced 2,6-dichloroindophenol as cosubstrate, in 50 mM Tris/HCI pH 8.0, temperature not specified in the publication)
Localisation: periplasm
Subunits: heterotrimer (1 * 94000 + 1 * 38000 + 1 * 32000, SDS-PAGE)
Molecular weight: 32000 Da (1 * 94000 + 1 * 38000 + 1 * 32000, SDS-PAGE); 38000 Da (1 * 94000 + 1 * 38000 + 1 * 32000, SDS-PAGE); 94000 Da (1 * 94000 + 1 * 38000 + 1 * 32000, SDS-PAGE); 152000 Da (gel filtration)
Purification: ammonium sulfate precipitation, DEAE-Sepharose column chromatography, hydroxyapatite column chromatography, and Sephacryl S-200 gel filtration
Names used: dimethylsulfide: acceptor oxidoreductase; Me2S:acceptor oxidoreductase

Creevey, N.; McEwan, A.; Bernhardt, P. A mechanistic and electrochemical study of the interaction between dimethyl sulfide dehydrogenase and its electron transfer partner cytochrome c2 (2008), J. Biol. Inorg. Chem., 13, 1231-1238.
Organisms: Rhodovulum sulfidophilum, Rhodovulum sulfidophilum SH1
Natural substrates and products: dimethyl sulfide + ferricytochrome c2 + H2O -> dimethyl sulfoxide + ferrocytochrome c2 [Rhodovulum sulfidophilum, Rhodovulum sulfidophilum SH1]
Substrates and products: dimethyl sulfide + ferricytochrome c2 + H2O -> dimethyl sulfoxide + ferrocytochrome c2 (DMS:ferrocytochrome oxidoreductase operates via a two-site ping-pong mechanism) [Rhodovulum sulfidophilum, Rhodovulum sulfidophilum SH1]
Cofactors: heme (the enzyme contains a heme b cofactor) [Rhodovulum sulfidophilum]; iron-sulfur centre (the enzyme contains five iron-sulfur clusters) [Rhodovulum sulfidophilum]; molybdopterin [Rhodovulum sulfidophilum]
KM: 0.021 mM for ferricytochrome c2 (in 220 mM Tris-HCl pH 8.0, 22°C) [Rhodovulum sulfidophilum]; 0.053 mM for Dimethyl sulfide (in 220 mM Tris-HCl pH 8.0, 22°C) [Rhodovulum sulfidophilum]
Subunits: heterotrimer [Rhodovulum sulfidophilum]
pH optimum: 8.3 [Rhodovulum sulfidophilum]
Purification: ammonium sulfate precipitation, SP-Sepharose column chromatography, gel filtration [Rhodovulum sulfidophilum]
Names used: dimethyl sulfide dehydrogenase [Rhodovulum sulfidophilum]; DMS dehydrogenase [Rhodovulum sulfidophilum]; DMS:ferricytochrome c2 oxidoreductase [Rhodovulum sulfidophilum]

McDevitt, C.; Hugenholtz, P.; Hanson, G.; McEwan, A. Molecular analysis of dimethyl sulphide dehydrogenase from Rhodovulum sulfidophilum: Its place in the dimethyl sulphoxide reductase family of microbial molybdopterin-containing enzymes (2002), Mol. Microbiol., 44, 1575-1587.
Organisms: Rhodovulum sulfidophilum, Rhodovulum sulfidophilum SH1
Protein: ddhC (Q8GPG1), ddhB (Q8GPG3), ddhA (Q8GPG4) (ddhC (Q8GPG1): subunit gamma (DdhC); ddhB (Q8GPG3): subunit beta (DdhB); ddhA (Q8GPG4): subunit alpha (DdhA)) [Rhodovulum sulfidophilum, Rhodovulum sulfidophilum SH1]
Natural substrates and products: dimethyl sulfide + ferricytochrome c2 + H2O -> dimethyl sulfoxide + ferrocytochrome c2 [Rhodovulum sulfidophilum, Rhodovulum sulfidophilum SH1]
Substrates and products: dimethyl sulfide + oxidized 2,6-dichlorophenolindophenol + H2O -> dimethyl sulfoxide + reduced 2,6-dichlorophenolindophenol [Rhodovulum sulfidophilum, Rhodovulum sulfidophilum SH1]
Cofactors: molybdopterin (bis(molybdopterin guanine dinucleotide)Mo) [Rhodovulum sulfidophilum]; [3Fe-4S]-center (subunit DdhB binds one 3Fe-4S cluster) [Rhodovulum sulfidophilum]
Metals and ions: Iron (the enzyme contains 17 mol iron per mol enzyme) [Rhodovulum sulfidophilum]; Molybdenum (the enzyme contains 0.5 mol molybdenum per mol enzyme) [Rhodovulum sulfidophilum]
Function: malfunction (the ddhA mutant is not able to grow photoautotrophically with dimethyl sulfide as electron donor, although photoheterotrophic growth is not impaired) [Rhodovulum sulfidophilum]; physiological function (dimethyl sulfide dehydrogenase is essential for photolithotrophic growth of Rhodovulum sulfidophilum on dimethyl sulfide but not for chemo-trophic growth on the same substrate) [Rhodovulum sulfidophilum]
Localisation: periplasm [Rhodovulum sulfidophilum]
Subunits: heterotrimer (1 * 94000 + 1 * 38000 + 1 * 32000) [Rhodovulum sulfidophilum]
Molecular weight: 32000 Da (subunit DdhC) [Rhodovulum sulfidophilum]; 32000 Da (1 * 94000 + 1 * 38000 + 1 * 32000) [Rhodovulum sulfidophilum]; 38000 Da (subunit DdhB) [Rhodovulum sulfidophilum]; 38000 Da (1 * 94000 + 1 * 38000 + 1 * 32000) [Rhodovulum sulfidophilum]; 94000 Da (subunit DdhA) [Rhodovulum sulfidophilum]; 94000 Da (1 * 94000 + 1 * 38000 + 1 * 32000) [Rhodovulum sulfidophilum]
Purification: Poros 20HQ Strong anion exchange column chromatography and gel filtration [Rhodovulum sulfidophilum]
Names used: DdhA (subunit) [Rhodovulum sulfidophilum]; DdhB (subunit) [Rhodovulum sulfidophilum]; DdhC (subunit) [Rhodovulum sulfidophilum]; dimethyl sulphide dehydrogenase [Rhodovulum sulfidophilum]; DMS dehydrogenase [Rhodovulum sulfidophilum]; DMS DH [Rhodovulum sulfidophilum]